RHEA:16233: 2-dehydropantoate 2-reductase

Enzyme classification: EC 1.1.1.169, 2-dehydropantoate 2-reductase
Equation: (R)-pantoate + NADP(+) = 2-dehydropantoate + NADPH + H(+)
Left side:
- (R)-pantoate: CHEBI:15980; formula C6H11O4, charge -1; SMILES CC(C)(CO)[C@@H](O)C(=O)[O-]
- NADP(+) [NADP(3−)]: CHEBI:58349; formula C21H25N7O17P3, charge -3; SMILES NC(=O)c1ccc[n+]([C@@H]2O[C@H](COP(=O)([O-])OP(=O)([O-])OC[C@H]3O[C@@H](n4cnc5c(N)ncnc54)[C@H](OP(=O)([O-])[O-])[C@@H]3O)[C@@H](O)[C@H]2O)c1
Right side:
- 2-dehydropantoate: CHEBI:11561; formula C6H9O4, charge -1; SMILES CC(C)(CO)C(=O)C(=O)[O-]
- NADPH [NADPH(4−)]: CHEBI:57783; formula C21H26N7O17P3, charge -4; SMILES NC(=O)C1=CN([C@@H]2O[C@H](COP(=O)([O-])OP(=O)([O-])OC[C@H]3O[C@@H](n4cnc5c(N)ncnc54)[C@H](OP(=O)([O-])[O-])[C@@H]3O)[C@@H](O)[C@H]2O)C=CC1
- H(+) [hydron]: CHEBI:15378; formula H, charge 1; SMILES [H+]
Reaction SMILES (left to right): CC(C)(CO)[C@@H](O)C(=O)[O-].NC(=O)C1=CC=C[N+]([C@@H]2O[C@H](COP(=O)([O-])OP(=O)([O-])OC[C@H]3O[C@@H](N4C=NC5=C4N=CN=C5N)[C@H](OP(=O)([O-])[O-])[C@@H]3O)[C@@H](O)[C@H]2O)=C1>>CC(C)(CO)C(=O)C(=O)[O-].NC(=O)C1=CN([C@@H]2O[C@H](COP(=O)([O-])OP(=O)([O-])OC[C@H]3O[C@@H](N4C=NC5=C4N=CN=C5N)[C@H](OP(=O)([O-])[O-])[C@@H]3O)[C@@H](O)[C@H]2O)C=CC1.[H+]
Status: approved, chemically balanced.
Gene Ontology function: GO:0008677 2-dehydropantoate 2-reductase activity
Cross-references: EcoCyc 2-DEHYDROPANTOATE-REDUCT-RXN; MetaCyc 2-DEHYDROPANTOATE-REDUCT-RXN; KEGG R02472

Enzymes curated in Swiss-Prot (32 proteins, 32 organisms):
- Escherichia coli (strain K12): panE, 2-dehydropantoate 2-reductase (P0A9J4; experimental; PMID:10736170, PMID:11123955)
- Salmonella typhimurium (strain LT2 / SGSC1412 / ATCC 700720): panE, 2-dehydropantoate 2-reductase (P37402; experimental; PMID:9488683)
- Thermococcus kodakarensis (strain ATCC BAA-918 / JCM 12380 / KOD1) (Pyrococcus kodakaraensis (strain KOD1)): TK1968, 2-dehydropantoate 2-reductase (Q5JGC2; physiological direction right-to-left; experimental; PMID:23941541)
- Aquifex aeolicus (strain VF5): aq_1727, 2-dehydropantoate 2-reductase (O67619; by similarity)
- Arabidopsis thaliana (Mouse-ear cress): KPR, Putative 2-dehydropantoate 2-reductase (F4KIN4)
- Archaeoglobus fulgidus (strain ATCC 49558 / DSM 4304 / JCM 9628 / NBRC 100126 / VC-16): AF_1695, 2-dehydropantoate 2-reductase (O28578; physiological direction right-to-left; by similarity)
- Bacillus subtilis (strain 168): panE, 2-dehydropantoate 2-reductase (O34661; by similarity)
- Caulobacter vibrioides (strain ATCC 19089 / CIP 103742 / CB 15) (Caulobacter crescentus): CC_0261, 2-dehydropantoate 2-reductase (Q9ABG6; by similarity)
- Escherichia coli O157:H7: panE, 2-dehydropantoate 2-reductase (Q8XE72; by similarity)
- Halobacterium salinarum (strain ATCC 700922 / JCM 11081 / NRC-1) (Halobacterium halobium): VNG_0730C, 2-dehydropantoate 2-reductase (Q9HRF0; physiological direction right-to-left; by similarity)
- Lactococcus lactis subsp. lactis (strain IL1403) (Streptococcus lactis): LL1323, 2-dehydropantoate 2-reductase (Q9CFY8; by similarity)
- Listeria innocua serovar 6a (strain ATCC BAA-680 / CLIP 11262): lin2152, 2-dehydropantoate 2-reductase (Q929X1; by similarity)
- Listeria monocytogenes serovar 1/2a (strain ATCC BAA-679 / EGD-e): lmo2046, 2-dehydropantoate 2-reductase (Q8Y5L2; by similarity)
- Mesorhizobium japonicum (strain LMG 29417 / CECT 9101 / MAFF 303099) (Mesorhizobium loti (strain MAFF 303099)): mll6982, 2-dehydropantoate 2-reductase (Q987N5; by similarity)
- Mycobacterium tuberculosis (strain ATCC 25618 / H37Rv): Rv2573, 2-dehydropantoate 2-reductase (P9WIL1; by similarity)
- Mycobacterium tuberculosis (strain CDC 1551 / Oshkosh): MT2649, 2-dehydropantoate 2-reductase (P9WIL0; by similarity)
- Nostoc sp. (strain PCC 7120 / SAG 25.82 / UTEX 2576): all1319, 2-dehydropantoate 2-reductase (Q8YX96; by similarity)
- Pseudomonas aeruginosa (strain ATCC 15692 / DSM 22644 / CIP 104116 / JCM 14847 / LMG 12228 / 1C / PRS 101 / PAO1): panE, 2-dehydropantoate 2-reductase (Q9HW09; by similarity)
- Pyrobaculum aerophilum (strain ATCC 51768 / DSM 7523 / JCM 9630 / CIP 104966 / NBRC 100827 / IM2): PAE3409, 2-dehydropantoate 2-reductase (Q8ZT70; physiological direction right-to-left; by similarity)
- Pyrococcus abyssi (strain GE5 / Orsay): apbA, 2-dehydropantoate 2-reductase (Q9V0N0; physiological direction right-to-left; by similarity)
- Pyrococcus horikoshii (strain ATCC 700860 / DSM 12428 / JCM 9974 / NBRC 100139 / OT-3): PH1390, 2-dehydropantoate 2-reductase (O50098; physiological direction right-to-left; by similarity)
- Saccharomyces cerevisiae (strain ATCC 204508 / S288c) (Baker's yeast): PAN5, 2-dehydropantoate 2-reductase (P38787)
- Salmonella typhi: panE, 2-dehydropantoate 2-reductase (Q8Z8W3; by similarity)
- Schizosaccharomyces pombe (strain 972 / ATCC 24843) (Fission yeast): SPBPB2B2.09c, Probable 2-dehydropantoate 2-reductase (Q9HDU6)
- Shigella flexneri: panE, 2-dehydropantoate 2-reductase (P0A9J5; by similarity)
- Streptococcus pyogenes serotype M1: apbA, 2-dehydropantoate 2-reductase (P65666; by similarity)
- Streptococcus pyogenes serotype M18 (strain MGAS8232): apbA, 2-dehydropantoate 2-reductase (Q8P1F1; by similarity)
- Streptococcus pyogenes serotype M3 (strain ATCC BAA-595 / MGAS315): apbA, 2-dehydropantoate 2-reductase (P0DC92; by similarity)
- Streptococcus pyogenes serotype M3 (strain SSI-1): apbA, 2-dehydropantoate 2-reductase (P0DC93; by similarity)
- Streptococcus pyogenes serotype M6 (strain ATCC BAA-946 / MGAS10394): apbA, 2-dehydropantoate 2-reductase (Q5XCQ0; by similarity)
- Vibrio cholerae serotype O1 (strain ATCC 39315 / El Tor Inaba N16961): panE, 2-dehydropantoate 2-reductase (Q9KPQ9; by similarity)
- Yersinia pestis: panE, 2-dehydropantoate 2-reductase (Q8ZC51; by similarity)

Literature: PMID:15966718, PMID:10736170, PMID:17229734, PMID:9721324
